Proteolytic processing of APP is divided into an amyloidogenic and an antiamyloidogenic pathway
Amyloid at the cutting edge: activation of α-secretase prevents amyloidogenesis in an Alzheimer disease mouse model. Stefan F. Lichtenthaler, et al. J Clin Invest. 2004 May 15;113(10):1384-1387. PMC406534, F1

Proteolytic processing of APP is divided into an amyloidogenic and an antiamyloidogenic pathway. Amyloidogenic pathway: Cleavage of APP by the protease β-secretase (BACE1) occurs at the N-terminus of the Aβ domain and yields the secreted sAPPβ as well as a C-terminal fragment of APP of 99 amino acids (C99). C99 is further cleaved within its transmembrane domain by γ-secretase, leading to the secretion of the Aβ peptide and the generation of the APP intracellular domain (AICD). The Aβ peptide is prone to aggregation. Aβ peptide oligomers are neurotoxic and lead to an impairment of long-term potentiation (LTP). Finally, large amounts of Aβ peptide are deposited in amyloid plaques, which are the characteristic pathological hallmarks of AD. The consecutive cleavage of APP by β- and γ-secretase constitutes the amyloidogenic pathway as it generates Aβ. Antiamyloidogenic pathway: Cleavage of APP by α-secretase within the Aβ peptide domain yields the neurotrophic and neuroprotective sAPPα. The α-secretase is a member of the ADAM family of metalloproteases. α-Cleavage of APP can be induced upon overexpression of ADAM10 or by the activation of second messenger cascades.

Candidate Homo sapiens genes, from OCR of the figure and alias matching: APP, BACE1, ADAM10
Candidate Mus musculus genes, from OCR of the figure and alias matching: App, Bace1, Ltp, Adam10
